Published model iMO1056: Glutamate metabolism
Organism: Pseudomonas aeruginosa PAO1
4 reactions and 11 genes.
The model file names no subsystems; reactions are grouped by the subsystem or pathway that their identifiers have in BiGG, VMH, KEGG or MetaCyc, so a group may be only a fragment of its pathway.

reaction | equation | compartment | EC | gene rule | PMID
GLNS_i: glutamine synthetase | ATP + L-Glutamate + Ammonium -> ADP + L-Glutamine + H+ + Phosphate | cytosol | 6.3.1.2 | (PA3356 or spuI [PA0296] or PA2040 or PA5522 or PA5508) or spuB [PA0298] or glnA [PA5119] | -
GLUN: glutaminase | L-Glutamine + H2O -> L-Glutamate + Ammonium | cytosol | 1.4.1.13, 1.4.7.1, 3.5.1.2 | PA1638 | -
GLUDy: glutamate dehydrogenase (NADP) | L-Glutamate + H2O + Nicotinamide adenine dinucleotide phosphate <-> 2-Oxoglutarate + H+ + Nicotinamide adenine dinucleotide phosphate - reduced + Ammonium | cytosol | 1.4.1.13, 1.4.1.3, 1.4.1.4 | gdhA [PA4588] | -
GLUSy: glutamate synthase (NADPH) | 2-Oxoglutarate + L-Glutamine + H+ + Nicotinamide adenine dinucleotide phosphate - reduced -> 2 L-Glutamate + Nicotinamide adenine dinucleotide phosphate | cytosol | 1.4.1.13 | gltB [PA5036] and gltD [PA5035] | -